An enzyme

This enzyme is Deleted entry.
EC 6.2.1.21
Class: Ligases > Forming carbon-sulfur bonds > Acid-thiol ligases

[Comment]
  Deleted entry: phenylacetate-CoA ligase. Activity covered by EC 6.2.1.30, phenylacetate-CoA ligase

[History]
  EC 6.2.1.21 created 1986, deleted 2001
